Organism: Pseudomonas aeruginosa PAO1
Location: Cytoplasmic
General function: protein metabolic process
Specific function: ATP binding

Gene Ontology:
Function: ATP binding
Process: protein metabolic process

Protein: probable ClpA/B protease ATP binding subunit (PA0459); also called clpC